Organism: Homo sapiens

Regulation collected from pathway and interaction resources:
1. Binding partners, no direction known: CSNK2A1 [HuRI, IntAct; PMID 25416956, 29892012, 32296183]; ENKD1 [HuRI, IntAct; PMID 21516116, 32296183]; FAM133A [HuRI, IntAct; PMID 25416956, 32296183]; FAM90A1 [HuRI, IntAct; PMID 25416956, 32296183]; GIGYF1 [HINT, HuRI, IntAct; PMID 36950384, 32296183]; L3MBTL2 [HINT, IntAct; PMID 26871637, 25416956]; MAB21L3 [HuRI, IntAct; PMID 25416956, 31515488, 32296183]; NKAPD1 [HuRI, IntAct; PMID 25416956, 32296183]; PPARA [HPRD, HuRI, SPIKE; PMID 16189514]; SREK1IP1 [HuRI, IntAct; PMID 25416956, 32296183]; [this gene product] [HINT, HPRD, HuRI, InnateDB, IntAct; PMID 29078335, 32492370, 16189514, 25416956, 32296183]; ZCCHC10 [HPRD, HuRI, IntAct, SPIKE; PMID 16189514, 25416956, 32296183]

Intercellular roles and location: intracellular, plasma membrane

Target: STAC3
Identifier: Q96MF2
Protein name: SH3 and cysteine-rich domain-containing protein 3